Esketamine
Danio rerio, Comparative Toxicogenomics Database, MeSH C000629870

Esketamine results in decreased expression of mRNA:
- baxa, baxb, casp3a, casp3b, casp6a, casp7, casp9 (PMID 38103741)

Esketamine results in decreased expression of protein:
- casp9 (PMID 38103741)

Interactions in context:
- BTSA1 compound inhibits the reaction [Esketamine results in decreased expression of CASP9 protein] (PMID 38103741)

Effects on cell and tissue processes:
- BTSA1 compound inhibits the reaction [Esketamine results in decreased apoptotic process], in Embryo, Nonmammalian (PMID 38103741)
- Esketamine results in decreased apoptotic process, in Embryo, Nonmammalian, Brain (PMID 38103741)
- Esketamine results in decreased apoptotic process, in Embryo, Nonmammalian, Eye (PMID 38103741)
- Esketamine results in decreased apoptotic process, in Embryo, Nonmammalian, Heart (PMID 38103741)
- Esketamine results in decreased apoptotic process, in Embryo, Nonmammalian, Gastrointestinal Tract (PMID 38103741)
- Esketamine results in decreased apoptotic process, in Embryo, Nonmammalian (PMID 38103741)
- [Esketamine results in decreased larval development] which results in decreased eye development, in Embryo, Nonmammalian (PMID 38103741)
- BTSA1 compound inhibits the reaction [Esketamine results in decreased growth], in Embryo, Nonmammalian (PMID 38103741)
- Esketamine results in decreased growth, in Embryo, Nonmammalian (PMID 38103741)
- Esketamine results in increased hatching, in Embryo, Nonmammalian (PMID 38103741)
- Esketamine results in decreased larval development, in Embryo, Nonmammalian (PMID 38103741)
- [Esketamine results in decreased larval development] which results in decreased pigmentation, in Embryo, Nonmammalian (PMID 38103741)
- Esketamine results in increased larval locomotory behavior, in Embryo, Nonmammalian (PMID 38103741)
- Esketamine results in increased negative regulation of heart rate, in Embryo, Nonmammalian (PMID 38103741)
